Organism: Alteromonadales
Source: RegPrecise 3
Regulator type: Transcription factor
Regulation mode: repressor (activator)
Genomes: Pseudoalteromonas tunicata D2 (6 genes); Alteromonadales bacterium TW-7 (8 genes); Colwellia psychrerythraea 34H (4 genes); Idiomarina loihiensis L2TR (4 genes); Idiomarina baltica OS145 (3 genes); Pseudoalteromonas haloplanktis TAC125 (6 genes); Glaciecola sp. HTCC2999 (6 genes); Alteromonas macleodii 'Deep ecotype' (8 genes); Pseudoalteromonas atlantica T6c (7 genes)
Most common sites: ATCTGGTCGGATGAGTT, AACAGGTCAGACCTGTC, AGGTGGTCTGACCTCTA, CACAGGTTAGACCAGTT, TACAGGTCAGACCACTT, AACTGGTCAGATGAGCG

Regulated gene orthologs, most conserved first:
- fadI (FadI component of anaerobic fatty acid oxidation complex): 9 of 9 genomes (PTD2_11739, ATW7_05611, CPS_3157, IL0994, OS145_12280, PSHAa0966, GHTCC_010100010338, MADE_02701, Patl_1663)
- fadJ (FadJ component of anaerobic fatty acid oxidation complex): 9 of 9 genomes (PTD2_11734, ATW7_05616, CPS_3156, IL0993, OS145_12285, PSHAa0967, GHTCC_010100010333, MADE_02700, Patl_1664)
- fadE (Acyl-CoA dehydrogenase, short-chain specific (EC 1.3.99.2)): 8 of 9 genomes (PTD2_22672, ATW7_08866, IL1665, OS145_01812, PSHAa1952, GHTCC_010100006812, MADE_02152, Patl_2492)
- fadE2 (Acyl-CoA dehydrogenase, short-chain specific (EC 1.3.99.2)): 6 of 9 genomes (PTD2_02811, ATW7_02937, PSHAb0374, GHTCC_010100000785, MADE_02616, Patl_1688)
- fadH (2,4-dienoyl-CoA reductase [NADPH] (EC 1.3.1.34)): 4 of 9 genomes (PTD2_19952, ATW7_07132, CPS_0925, PSHAa1410)
- tesB (Acyl-CoA thioesterase): 4 of 9 genomes (PTD2_02881, ATW7_02822, PSHAb0355, MADE_02424)
- fadD (Long-chain-fatty-acid--CoA ligase (EC 6.2.1.3)): 3 of 9 genomes (ATW7_00340, IL1827, MADE_01137)
- fadB (Enoyl-CoA hydratase (EC 4.2.1.17) / Delta(3)-cis-delta(2)-trans-enoyl-CoA isomerase (EC 5.3.3.8) / 3-hydroxyacyl-CoA dehydrogenase (EC 1.1.1.35) / 3-hydroxybutyryl-CoA epimerase (EC 5.1.2.3)): 3 of 9 genomes (GHTCC_010100011184, MADE_03736, Patl_0201)
- fadA (3-ketoacyl-CoA thiolase (EC 2.3.1.16) @ Acetyl-CoA acetyltransferase (EC 2.3.1.9)): 3 of 9 genomes (GHTCC_010100011179, MADE_03737, Patl_0202)
- acdB (Acyl-CoA dehydrogenase (EC 1.3.99.3)): 2 of 9 genomes (CPS_2263, Patl_1408)
- COG0596 (Predicted hydrolase/acyltransferase): 1 of 9 genomes (ATW7_00335)

Regulog: FadR - Alteromonadales
Biological process: Fatty acid degradation
Effector: Palmitoyl-CoA; Oleoyl-CoA
Regulator family: GntR/Others
